7-cyano-7-deazaguanine synthase
Rhea reaction RHEA:27982 (part 1 of 3)

Enzyme classification: EC 6.3.4.20, 7-cyano-7-deazaguanine synthase
Equation: 7-carboxy-7-carbaguanine + NH4(+) + 2 ATP = 7-cyano-7-carbaguanine + 2 AMP + 2 diphosphate + 2 H(+)
Left side:
- 7-carboxy-7-carbaguanine [7-carboxylato-7-deazaguanine]: CHEBI:61036; formula C7H5N4O3, charge -1; SMILES Nc1nc2[nH]cc(C(=O)[O-])c2c(=O)[nH]1
- NH4(+) [ammonium]: CHEBI:28938; formula H4N, charge 1; SMILES [NH4+]
- 2 x ATP [ATP(4−)]: CHEBI:30616; formula C10H12N5O13P3, charge -4; SMILES Nc1ncnc2c1ncn2[C@@H]1O[C@H](COP(=O)([O-])OP(=O)([O-])OP(=O)([O-])[O-])[C@@H](O)[C@H]1O
Right side:
- 7-cyano-7-carbaguanine [7-cyano-7-deazaguanine]: CHEBI:45075; formula C7H5N5O, charge 0; SMILES N#Cc1c[nH]c2nc(N)[nH]c(=O)c12
- 2 x AMP [adenosine 5'-monophosphate(2−)]: CHEBI:456215; formula C10H12N5O7P, charge -2; SMILES Nc1ncnc2c1ncn2[C@@H]1O[C@H](COP(=O)([O-])[O-])[C@@H](O)[C@H]1O
- 2 x diphosphate [diphosphate(3−)]: CHEBI:33019; formula HO7P2, charge -3; SMILES O=P([O-])([O-])OP(=O)([O-])O
- 2 x H(+) [hydron]: CHEBI:15378; formula H, charge 1; SMILES [H+]
Reaction SMILES (left to right): N/C1=N/C2=C(C(=O)N1)C(C(=O)[O-])=CN2.[H][N+]([H])([H])[H].NC1=NC=NC2=C1N=CN2[C@@H]1O[C@H](COP(=O)([O-])OP(=O)([O-])OP(=O)([O-])[O-])[C@@H](O)[C@H]1O.NC1=NC=NC2=C1N=CN2[C@@H]1O[C@H](COP(=O)([O-])OP(=O)([O-])OP(=O)([O-])[O-])[C@@H](O)[C@H]1O>>N#CC1=CNC2=C1C(=O)NC(N)=N2.NC1=NC=NC2=C1N=CN2[C@@H]1O[C@H](COP(=O)([O-])[O-])[C@@H](O)[C@H]1O.NC1=NC=NC2=C1N=CN2[C@@H]1O[C@H](COP(=O)([O-])[O-])[C@@H](O)[C@H]1O.O=P([O-])([O-])OP(=O)([O-])O.O=P([O-])([O-])OP(=O)([O-])O.[H+].[H+]
Status: approved, chemically balanced.
Cross-references: EcoCyc RXN-12093; MetaCyc RXN-12093; KEGG R09978
Comment: Multi-step reaction: RHEA:85175 + RHEA:85179 + RHEA:85183 + RHEA:85187

Enzymes curated in Swiss-Prot (520 proteins, 513 organisms):
- Bacillus subtilis (strain 168): queC, 7-cyano-7-deazaguanine synthase (O31675; physiological direction left-to-right; experimental; PMID:19354300, PMID:26228534)
- Acaryochloris marina (strain MBIC 11017): queC, 7-cyano-7-deazaguanine synthase (B0C253; physiological direction left-to-right; by sequence model)
- Acetivibrio thermocellus (strain ATCC 27405 / DSM 1237 / JCM 9322 / NBRC 103400 / NCIMB 10682 / NRRL B-4536 / VPI 7372) (Clostridium thermocellum): queC, 7-cyano-7-deazaguanine synthase (A3DK21; physiological direction left-to-right; by sequence model)
- Acidobacterium capsulatum (strain ATCC 51196 / DSM 11244 / BCRC 80197 / JCM 7670 / NBRC 15755 / NCIMB 13165 / 161): queC, 7-cyano-7-deazaguanine synthase (C1F844; physiological direction left-to-right; by sequence model)
- Acidovorax ebreus (strain TPSY) (Diaphorobacter sp. (strain TPSY)): queC, 7-cyano-7-deazaguanine synthase (B9MBJ3; physiological direction left-to-right; by sequence model)
- Acidovorax sp. (strain JS42): queC, 7-cyano-7-deazaguanine synthase (A1W9G0; physiological direction left-to-right; by sequence model)
- Acinetobacter baylyi (strain ATCC 33305 / BD413 / ADP1): queC, 7-cyano-7-deazaguanine synthase (Q6F9A3; physiological direction left-to-right; by sequence model)
- Actinobacillus pleuropneumoniae serotype 3 (strain JL03): queC, 7-cyano-7-deazaguanine synthase (B0BQ32; physiological direction left-to-right; by sequence model)
- Actinobacillus pleuropneumoniae serotype 5b (strain L20): queC, 7-cyano-7-deazaguanine synthase (A3N1A3; physiological direction left-to-right; by sequence model)
- Actinobacillus pleuropneumoniae serotype 7 (strain AP76): queC, 7-cyano-7-deazaguanine synthase (B3H1X8; physiological direction left-to-right; by sequence model)
- Actinobacillus succinogenes (strain ATCC 55618 / DSM 22257 / CCUG 43843 / 130Z): queC, 7-cyano-7-deazaguanine synthase (A6VQW6; physiological direction left-to-right; by sequence model)
- Aeromonas hydrophila subsp. hydrophila (strain ATCC 7966 / DSM 30187 / BCRC 13018 / CCUG 14551 / JCM 1027 / KCTC 2358 / NCIMB 9240 / NCTC 8049): queC, 7-cyano-7-deazaguanine synthase (A0KJA0; physiological direction left-to-right; by sequence model)
- Aeromonas salmonicida (strain A449): queC, 7-cyano-7-deazaguanine synthase (A4SLT2; physiological direction left-to-right; by sequence model)
- Aeropyrum pernix (strain ATCC 700893 / DSM 11879 / JCM 9820 / NBRC 100138 / K1): queC, 7-cyano-7-deazaguanine synthase (Q9YBY0; physiological direction left-to-right; by sequence model)
- Agrobacterium fabrum (strain C58 / ATCC 33970) (Agrobacterium tumefaciens (strain C58)): queC, 7-cyano-7-deazaguanine synthase (Q8UAM7; physiological direction left-to-right; by sequence model)
- Albidiferax ferrireducens (strain ATCC BAA-621 / DSM 15236 / T118) (Rhodoferax ferrireducens): queC, 7-cyano-7-deazaguanine synthase (Q220R7; physiological direction left-to-right; by sequence model)
- Alcanivorax borkumensis (strain ATCC 700651 / DSM 11573 / NCIMB 13689 / SK2): queC, 7-cyano-7-deazaguanine synthase (Q0VRI8; physiological direction left-to-right; by sequence model)
- Aliarcobacter butzleri (strain RM4018) (Arcobacter butzleri): queC, 7-cyano-7-deazaguanine synthase (A8EWF5; physiological direction left-to-right; by sequence model)
- Aliivibrio fischeri (strain ATCC 700601 / ES114) (Vibrio fischeri): queC, 7-cyano-7-deazaguanine synthase (Q5E4H1; physiological direction left-to-right; by sequence model)
- Aliivibrio fischeri (strain MJ11) (Vibrio fischeri): queC, 7-cyano-7-deazaguanine synthase (B5FF08; physiological direction left-to-right; by sequence model)
- Aliivibrio salmonicida (strain LFI1238) (Vibrio salmonicida (strain LFI1238)): queC, 7-cyano-7-deazaguanine synthase (B6EH68; physiological direction left-to-right; by sequence model)
- Alkalilimnicola ehrlichii (strain ATCC BAA-1101 / DSM 17681 / MLHE-1): queC, 7-cyano-7-deazaguanine synthase (Q0A550; physiological direction left-to-right; by sequence model)
- Alteromonas mediterranea (strain DSM 17117 / CIP 110805 / LMG 28347 / Deep ecotype): queC, 7-cyano-7-deazaguanine synthase (B4RTX3; physiological direction left-to-right; by sequence model)
- Anaeromyxobacter dehalogenans (strain 2CP-C): queC, 7-cyano-7-deazaguanine synthase (Q2IG55; physiological direction left-to-right; by sequence model)
- Anaeromyxobacter sp. (strain Fw109-5): queC, 7-cyano-7-deazaguanine synthase (A7HHA2; physiological direction left-to-right; by sequence model)
- Anoxybacillus flavithermus (strain DSM 21510 / WK1): queC, 7-cyano-7-deazaguanine synthase (B7GLA4; physiological direction left-to-right; by sequence model)
- Aquifex aeolicus (strain VF5): queC, 7-cyano-7-deazaguanine synthase (O67003; physiological direction left-to-right; by sequence model)
- Archaeoglobus fulgidus (strain ATCC 49558 / DSM 4304 / JCM 9628 / NBRC 100126 / VC-16): queC, 7-cyano-7-deazaguanine synthase (O29807; physiological direction left-to-right; by sequence model)
- Aromatoleum aromaticum (strain DSM 19018 / LMG 30748 / EbN1) (Azoarcus sp. (strain EbN1)): queC, 7-cyano-7-deazaguanine synthase (Q5P4Z2; physiological direction left-to-right; by sequence model)
- Azoarcus olearius: queC, 7-cyano-7-deazaguanine synthase (A1K2H5; physiological direction left-to-right; by sequence model)
- Azorhizobium caulinodans (strain ATCC 43989 / DSM 5975 / JCM 20966 / LMG 6465 / NBRC 14845 / NCIMB 13405 / ORS 571): queC, 7-cyano-7-deazaguanine synthase (A8IMX7; physiological direction left-to-right; by sequence model)
- Azotobacter vinelandii (strain DJ / ATCC BAA-1303): queC, 7-cyano-7-deazaguanine synthase (C1DRE9; physiological direction left-to-right; by sequence model)
- Bacillus anthracis: queC, 7-cyano-7-deazaguanine synthase (Q81TC7; physiological direction left-to-right; by sequence model)
- Bacillus anthracis (strain A0248): queC, 7-cyano-7-deazaguanine synthase (C3P4F6; physiological direction left-to-right; by sequence model)
- Bacillus anthracis (strain CDC 684 / NRRL 3495): queC, 7-cyano-7-deazaguanine synthase (C3LAL0; physiological direction left-to-right; by sequence model)
- Bacillus cereus (strain 03BB102): queC, 7-cyano-7-deazaguanine synthase (C1EM49; physiological direction left-to-right; by sequence model)
- Bacillus cereus (strain AH187): queC, 7-cyano-7-deazaguanine synthase (B7HK63; physiological direction left-to-right; by sequence model)
- Bacillus cereus (strain AH820): queC, 7-cyano-7-deazaguanine synthase (B7JFS4; physiological direction left-to-right; by sequence model)
- Bacillus cereus (strain ATCC 10987 / NRS 248): queC, 7-cyano-7-deazaguanine synthase (Q73BG0; physiological direction left-to-right; by sequence model)
- Bacillus cereus (strain ATCC 14579 / DSM 31 / CCUG 7414 / JCM 2152 / NBRC 15305 / NCIMB 9373 / NCTC 2599 / NRRL B-3711): queC, 7-cyano-7-deazaguanine synthase (Q81G69; physiological direction left-to-right; by sequence model)
- Bacillus cereus (strain B4264): queC, 7-cyano-7-deazaguanine synthase (B7HH96; physiological direction left-to-right; by sequence model)
- Bacillus cereus (strain G9842): queC, 7-cyano-7-deazaguanine synthase (B7IN35; physiological direction left-to-right; by sequence model)
- Bacillus cereus (strain Q1): queC, 7-cyano-7-deazaguanine synthase (B9IUT0; physiological direction left-to-right; by sequence model)
- Bacillus cereus (strain ZK / E33L): queC, 7-cyano-7-deazaguanine synthase (Q63E31; physiological direction left-to-right; by sequence model)
- Bacillus cytotoxicus (strain DSM 22905 / CIP 110041 / 391-98 / NVH 391-98): queC, 7-cyano-7-deazaguanine synthase (A7GMN2; physiological direction left-to-right; by sequence model)
- Bacillus licheniformis (strain ATCC 14580 / DSM 13 / JCM 2505 / CCUG 7422 / NBRC 12200 / NCIMB 9375 / NCTC 10341 / NRRL NRS-1264 / Gibson 46): queC, 7-cyano-7-deazaguanine synthase (Q65KI6; physiological direction left-to-right; by sequence model)
- Bacillus mycoides (strain KBAB4) (Bacillus weihenstephanensis): queC, 7-cyano-7-deazaguanine synthase (A9VKR8; physiological direction left-to-right; by sequence model)
- Bacillus pumilus (strain SAFR-032): queC, 7-cyano-7-deazaguanine synthase (A8FCH9; physiological direction left-to-right; by sequence model)
- Bacillus thuringiensis (strain Al Hakam): queC, 7-cyano-7-deazaguanine synthase (A0RBG1; physiological direction left-to-right; by sequence model)
- Bacillus thuringiensis subsp. konkukian (strain 97-27): queC, 7-cyano-7-deazaguanine synthase (Q6HLK6; physiological direction left-to-right; by sequence model)
- Bacillus velezensis (strain DSM 23117 / BGSC 10A6 / LMG 26770 / FZB42) (Bacillus amyloliquefaciens subsp. plantarum): queC, 7-cyano-7-deazaguanine synthase (A7Z3Y6; physiological direction left-to-right; by sequence model)
- Bacteroides fragilis (strain ATCC 25285 / DSM 2151 / CCUG 4856 / JCM 11019 / LMG 10263 / NCTC 9343 / Onslow / VPI 2553 / EN-2): queC, 7-cyano-7-deazaguanine synthase (Q5LFI6; physiological direction left-to-right; by sequence model)
- Bacteroides fragilis (strain YCH46): queC, 7-cyano-7-deazaguanine synthase (Q64WB0; physiological direction left-to-right; by sequence model)
- Bacteroides thetaiotaomicron (strain ATCC 29148 / DSM 2079 / JCM 5827 / CCUG 10774 / NCTC 10582 / VPI-5482 / E50): queC, 7-cyano-7-deazaguanine synthase (Q8A7F8; physiological direction left-to-right; by sequence model)
- Baumannia cicadellinicola subsp. Homalodisca coagulata: queC, 7-cyano-7-deazaguanine synthase (Q1LTK2; physiological direction left-to-right; by sequence model)
- Bdellovibrio bacteriovorus (strain ATCC 15356 / DSM 50701 / NCIMB 9529 / HD100): queC, 7-cyano-7-deazaguanine synthase (Q6MKZ5; physiological direction left-to-right; by sequence model)
- Bordetella avium (strain 197N): queC, 7-cyano-7-deazaguanine synthase (Q2KZT1; physiological direction left-to-right; by sequence model)
- Bordetella bronchiseptica (strain ATCC BAA-588 / NCTC 13252 / RB50) (Alcaligenes bronchisepticus): queC, 7-cyano-7-deazaguanine synthase (Q7WQB2; physiological direction left-to-right; by sequence model)
- Bordetella parapertussis (strain 12822 / ATCC BAA-587 / NCTC 13253): queC, 7-cyano-7-deazaguanine synthase (Q7WCA8; physiological direction left-to-right; by sequence model)
- Bordetella pertussis (strain Tohama I / ATCC BAA-589 / NCTC 13251): queC, 7-cyano-7-deazaguanine synthase (Q7W0D1; physiological direction left-to-right; by sequence model)
- Bradyrhizobium diazoefficiens (strain JCM 10833 / BCRC 13528 / IAM 13628 / NBRC 14792 / USDA 110): queC, 7-cyano-7-deazaguanine synthase (Q89LP8; physiological direction left-to-right; by sequence model)
- Bradyrhizobium sp. (strain BTAi1 / ATCC BAA-1182): queC, 7-cyano-7-deazaguanine synthase (A5EJ03; physiological direction left-to-right; by sequence model)
- Bradyrhizobium sp. (strain ORS 278): queC, 7-cyano-7-deazaguanine synthase (A4YUN8; physiological direction left-to-right; by sequence model)
- Brucella abortus (strain 2308): queC, 7-cyano-7-deazaguanine synthase (Q2YR96; physiological direction left-to-right; by sequence model)
- Brucella abortus (strain S19): queC, 7-cyano-7-deazaguanine synthase (B2S8M9; physiological direction left-to-right; by sequence model)
- Brucella abortus biovar 1 (strain 9-941): queC, 7-cyano-7-deazaguanine synthase (Q57AT2; physiological direction left-to-right; by sequence model)
- Brucella anthropi (strain ATCC 49188 / DSM 6882 / CCUG 24695 / JCM 21032 / LMG 3331 / NBRC 15819 / NCTC 12168 / Alc 37) (Ochrobactrum anthropi): queC, 7-cyano-7-deazaguanine synthase (A6WXM7; physiological direction left-to-right; by sequence model)
- Brucella canis (strain ATCC 23365 / NCTC 10854 / RM-666): queC, 7-cyano-7-deazaguanine synthase (A9M959; physiological direction left-to-right; by sequence model)
- Brucella melitensis biotype 1 (strain ATCC 23456 / CCUG 17765 / NCTC 10094 / 16M): queC, 7-cyano-7-deazaguanine synthase (Q8YJI8; physiological direction left-to-right; by sequence model)
- Brucella melitensis biotype 2 (strain ATCC 23457): queC, 7-cyano-7-deazaguanine synthase (C0RFL5; physiological direction left-to-right; by sequence model)
- Brucella ovis (strain ATCC 25840 / 63/290 / NCTC 10512): queC, 7-cyano-7-deazaguanine synthase (A5VSU2; physiological direction left-to-right; by sequence model)
- Brucella suis (strain ATCC 23445 / NCTC 10510): queC, 7-cyano-7-deazaguanine synthase (B0CIX5; physiological direction left-to-right; by sequence model)
- Brucella suis biovar 1 (strain 1330): queC, 7-cyano-7-deazaguanine synthase (Q8FYB3; physiological direction left-to-right; by sequence model)
- Buchnera aphidicola subsp. Schizaphis graminum (strain Sg): queC, 7-cyano-7-deazaguanine synthase (Q8K986; physiological direction left-to-right; by sequence model)
- Burkholderia ambifaria (strain ATCC BAA-244 / DSM 16087 / CCUG 44356 / LMG 19182 / AMMD) (Burkholderia cepacia (strain AMMD)): queC, 7-cyano-7-deazaguanine synthase (Q0BAU3; physiological direction left-to-right; by sequence model)
- Burkholderia ambifaria (strain MC40-6): queC, 7-cyano-7-deazaguanine synthase (B1YPW9; physiological direction left-to-right; by sequence model)
- Burkholderia cenocepacia (strain ATCC BAA-245 / DSM 16553 / LMG 16656 / NCTC 13227 / J2315 / CF5610) (Burkholderia cepacia (strain J2315)): queC, 7-cyano-7-deazaguanine synthase (B4E7W5; physiological direction left-to-right; by sequence model)
- Burkholderia cenocepacia (strain HI2424): queC, 7-cyano-7-deazaguanine synthase (A0KBJ0; physiological direction left-to-right; by sequence model)
- Burkholderia lata (strain ATCC 17760 / DSM 23089 / LMG 22485 / NCIMB 9086 / R18194 / 383): queC, 7-cyano-7-deazaguanine synthase (Q39BV2; physiological direction left-to-right; by sequence model)
- Burkholderia mallei (strain ATCC 23344): queC, 7-cyano-7-deazaguanine synthase (Q62MS6; physiological direction left-to-right; by sequence model)
- Burkholderia mallei (strain NCTC 10229): queC, 7-cyano-7-deazaguanine synthase (A2S8H7; physiological direction left-to-right; by sequence model)
- Burkholderia mallei (strain NCTC 10247): queC, 7-cyano-7-deazaguanine synthase (A3MNQ3; physiological direction left-to-right; by sequence model)
- Burkholderia mallei (strain SAVP1): queC, 7-cyano-7-deazaguanine synthase (A1V788; physiological direction left-to-right; by sequence model)
- Burkholderia multivorans (strain ATCC 17616 / 249): queC, 7-cyano-7-deazaguanine synthase (A9AC62; physiological direction left-to-right; by sequence model)
- Burkholderia orbicola (strain AU 1054): queC, 7-cyano-7-deazaguanine synthase (Q1BSK1; physiological direction left-to-right; by sequence model)
- Burkholderia orbicola (strain MC0-3): queC, 7-cyano-7-deazaguanine synthase (B1K0I8; physiological direction left-to-right; by sequence model)
- Burkholderia pseudomallei (strain 1106a): queC, 7-cyano-7-deazaguanine synthase (A3NQ33; physiological direction left-to-right; by sequence model)
- Burkholderia pseudomallei (strain 1710b): queC, 7-cyano-7-deazaguanine synthase (Q3JXD3; physiological direction left-to-right; by sequence model)
- Burkholderia pseudomallei (strain 668): queC, 7-cyano-7-deazaguanine synthase (A3N4E3; physiological direction left-to-right; by sequence model)
- Burkholderia pseudomallei (strain K96243): queC, 7-cyano-7-deazaguanine synthase (Q63YL0; physiological direction left-to-right; by sequence model)
- Burkholderia thailandensis (strain ATCC 700388 / DSM 13276 / CCUG 48851 / CIP 106301 / E264): queC, 7-cyano-7-deazaguanine synthase (Q2T2A4; physiological direction left-to-right; by sequence model)
- Burkholderia vietnamiensis (strain G4 / LMG 22486) (Burkholderia cepacia (strain R1808)): queC, 7-cyano-7-deazaguanine synthase (A4JIU1; physiological direction left-to-right; by sequence model)
- Caldicellulosiruptor bescii (strain ATCC BAA-1888 / DSM 6725 / KCTC 15123 / Z-1320) (Anaerocellum thermophilum): queC, 7-cyano-7-deazaguanine synthase (B9MMB0; physiological direction left-to-right; by sequence model)
- Caldicellulosiruptor saccharolyticus (strain ATCC 43494 / DSM 8903 / Tp8T 6331): queC, 7-cyano-7-deazaguanine synthase (A4XFR8; physiological direction left-to-right; by sequence model)
- Campylobacter concisus (strain 13826): queC, 7-cyano-7-deazaguanine synthase (A7ZCA8; physiological direction left-to-right; by sequence model)
- Campylobacter curvus (strain 525.92): queC, 7-cyano-7-deazaguanine synthase (A7GXH1; physiological direction left-to-right; by sequence model)
- Campylobacter fetus subsp. fetus (strain 82-40): queC, 7-cyano-7-deazaguanine synthase (A0RM81; physiological direction left-to-right; by sequence model)
- Campylobacter hominis (strain ATCC BAA-381 / DSM 21671 / CCUG 45161 / LMG 19568 / NCTC 13146 / CH001A): queC, 7-cyano-7-deazaguanine synthase (A7I1D0; physiological direction left-to-right; by sequence model)
- Campylobacter jejuni (strain RM1221): queC, 7-cyano-7-deazaguanine synthase (Q5HXE2; physiological direction left-to-right; by sequence model)
- Campylobacter jejuni subsp. doylei (strain ATCC BAA-1458 / RM4099 / 269.97): queC, 7-cyano-7-deazaguanine synthase (A7H1A8; physiological direction left-to-right; by sequence model)
- Campylobacter jejuni subsp. jejuni serotype O:2 (strain ATCC 700819 / NCTC 11168): queC, 7-cyano-7-deazaguanine synthase (P0C634; physiological direction left-to-right; by sequence model)
- Campylobacter jejuni subsp. jejuni serotype O:23/36 (strain 81-176): queC, 7-cyano-7-deazaguanine synthase (A1VX95; physiological direction left-to-right; by sequence model)
- Campylobacter jejuni subsp. jejuni serotype O:6 (strain 81116 / NCTC 11828): queC, 7-cyano-7-deazaguanine synthase (A8FJH9; physiological direction left-to-right; by sequence model)
- Carboxydothermus hydrogenoformans (strain ATCC BAA-161 / DSM 6008 / Z-2901): queC, 7-cyano-7-deazaguanine synthase (Q3ADI5; physiological direction left-to-right; by sequence model)
- Caulobacter sp. (strain K31): queC, 7-cyano-7-deazaguanine synthase (B0SX50; physiological direction left-to-right; by sequence model)
- Caulobacter vibrioides (strain ATCC 19089 / CIP 103742 / CB 15) (Caulobacter crescentus): queC, 7-cyano-7-deazaguanine synthase (Q9A3P2; physiological direction left-to-right; by sequence model)
- Caulobacter vibrioides (strain NA1000 / CB15N) (Caulobacter crescentus): queC, 7-cyano-7-deazaguanine synthase (B8H3X3; physiological direction left-to-right; by sequence model)
- Cellvibrio japonicus (strain Ueda107) (Pseudomonas fluorescens subsp. cellulosa): queC, 7-cyano-7-deazaguanine synthase (B3PC22; physiological direction left-to-right; by sequence model)
- Chelativorans sp. (strain BNC1): queC, 7-cyano-7-deazaguanine synthase (Q11B05; physiological direction left-to-right; by sequence model)
- Chlorobaculum parvum (strain DSM 263 / NCIMB 8327) (Chlorobium vibrioforme subsp. thiosulfatophilum): queC, 7-cyano-7-deazaguanine synthase (B3QPB3; physiological direction left-to-right; by sequence model)
- Chlorobaculum tepidum (strain ATCC 49652 / DSM 12025 / NBRC 103806 / TLS) (Chlorobium tepidum): queC, 7-cyano-7-deazaguanine synthase (Q8KF00; physiological direction left-to-right; by sequence model)
- Chlorobium chlorochromatii (strain CaD3): queC, 7-cyano-7-deazaguanine synthase (Q3AR02; physiological direction left-to-right; by sequence model)
- Chlorobium limicola (strain DSM 245 / NBRC 103803 / 6330): queC, 7-cyano-7-deazaguanine synthase (B3EGF5; physiological direction left-to-right; by sequence model)
- Chlorobium luteolum (strain DSM 273 / BCRC 81028 / 2530) (Pelodictyon luteolum): queC, 7-cyano-7-deazaguanine synthase (Q3B5F4; physiological direction left-to-right; by sequence model)
- Chlorobium phaeobacteroides (strain BS1): queC, 7-cyano-7-deazaguanine synthase (B3ENV8; physiological direction left-to-right; by sequence model)
- Chlorobium phaeobacteroides (strain DSM 266 / SMG 266 / 2430): queC, 7-cyano-7-deazaguanine synthase (A1BHS4; physiological direction left-to-right; by sequence model)
- Chlorobium phaeovibrioides (strain DSM 265 / 1930) (Prosthecochloris vibrioformis (strain DSM 265)): queC, 7-cyano-7-deazaguanine synthase (A4SDQ0; physiological direction left-to-right; by sequence model)
- Chloroherpeton thalassium (strain ATCC 35110 / GB-78): queC, 7-cyano-7-deazaguanine synthase (B3QS09; physiological direction left-to-right; by sequence model)
- Chromobacterium violaceum (strain ATCC 12472 / DSM 30191 / JCM 1249 / CCUG 213 / NBRC 12614 / NCIMB 9131 / NCTC 9757 / MK): queC, 7-cyano-7-deazaguanine synthase (Q7NSB9; physiological direction left-to-right; by sequence model)
- Chromohalobacter israelensis (strain ATCC BAA-138 / DSM 3043 / CIP 106854 / NCIMB 13768 / 1H11) (Chromohalobacter salexigens): queC, 7-cyano-7-deazaguanine synthase (Q1QVW9; physiological direction left-to-right; by sequence model)
- Citrifermentans bemidjiense (strain ATCC BAA-1014 / DSM 16622 / JCM 12645 / Bem) (Geobacter bemidjiensis): queC, 7-cyano-7-deazaguanine synthase (B5EDQ7; physiological direction left-to-right; by sequence model)
- Citrobacter koseri (strain ATCC BAA-895 / CDC 4225-83 / SGSC4696): queC, 7-cyano-7-deazaguanine synthase (A8AK09; physiological direction left-to-right; by sequence model)
- Clostridium acetobutylicum (strain ATCC 824 / DSM 792 / JCM 1419 / IAM 19013 / LMG 5710 / NBRC 13948 / NRRL B-527 / VKM B-1787 / 2291 / W): queC, 7-cyano-7-deazaguanine synthase (Q97D53; physiological direction left-to-right; by sequence model)
- Clostridium beijerinckii (strain ATCC 51743 / NCIMB 8052) (Clostridium acetobutylicum): queC, 7-cyano-7-deazaguanine synthase (A6LWG7; physiological direction left-to-right; by sequence model)
- Clostridium botulinum (strain 657 / Type Ba4): queC, 7-cyano-7-deazaguanine synthase (C3KVW4; physiological direction left-to-right; by sequence model)
- Clostridium botulinum (strain ATCC 19397 / Type A): queC, 7-cyano-7-deazaguanine synthase (A7FU68; physiological direction left-to-right; by sequence model)
- Clostridium botulinum (strain Hall / ATCC 3502 / NCTC 13319 / Type A): queC, 7-cyano-7-deazaguanine synthase (A5I232; physiological direction left-to-right; by sequence model)
- Clostridium botulinum (strain Kyoto / Type A2): queC, 7-cyano-7-deazaguanine synthase (C1FN27; physiological direction left-to-right; by sequence model)
- Clostridium botulinum (strain Langeland / NCTC 10281 / Type F): queC, 7-cyano-7-deazaguanine synthase (A7GDP2; physiological direction left-to-right; by sequence model)
- Clostridium botulinum (strain Loch Maree / Type A3): queC, 7-cyano-7-deazaguanine synthase (B1L1S2; physiological direction left-to-right; by sequence model)
- Clostridium botulinum (strain Okra / Type B1): queC, 7-cyano-7-deazaguanine synthase (B1IL95; physiological direction left-to-right; by sequence model)
- Clostridium kluyveri (strain ATCC 8527 / DSM 555 / NBRC 12016 / NCIMB 10680 / K1): queC, 7-cyano-7-deazaguanine synthase (A5N597; physiological direction left-to-right; by sequence model)
- Clostridium kluyveri (strain NBRC 12016): queC, 7-cyano-7-deazaguanine synthase (B9DYU5; physiological direction left-to-right; by sequence model)
- Clostridium novyi (strain NT): queC, 7-cyano-7-deazaguanine synthase (A0Q1F7; physiological direction left-to-right; by sequence model)
- Colwellia psychrerythraea (strain 34H / ATCC BAA-681) (Vibrio psychroerythus): queC2, 7-cyano-7-deazaguanine synthase 2 (Q47ZY2; physiological direction left-to-right; by sequence model); queC1, 7-cyano-7-deazaguanine synthase 1 (Q480C9; physiological direction left-to-right; by sequence model)
- Coxiella burnetii (strain Dugway 5J108-111): queC, 7-cyano-7-deazaguanine synthase (A9KDD3; physiological direction left-to-right; by sequence model)
- Coxiella burnetii (strain RSA 331 / Henzerling II): queC, 7-cyano-7-deazaguanine synthase (A9NBS5; physiological direction left-to-right; by sequence model)
- Coxiella burnetii (strain RSA 493 / Nine Mile phase I): queC, 7-cyano-7-deazaguanine synthase (Q83A28; physiological direction left-to-right; by sequence model)
- Cronobacter sakazakii (strain ATCC BAA-894) (Enterobacter sakazakii): queC, 7-cyano-7-deazaguanine synthase (A7MFJ8; physiological direction left-to-right; by sequence model)
- Cupriavidus metallidurans (strain ATCC 43123 / DSM 2839 / NBRC 102507 / CH34) (Ralstonia metallidurans): queC, 7-cyano-7-deazaguanine synthase (Q1LJY1; physiological direction left-to-right; by sequence model)
- Cupriavidus necator (strain ATCC 17699 / DSM 428 / KCTC 22496 / NCIMB 10442 / H16 / Stanier 337) (Ralstonia eutropha): queC, 7-cyano-7-deazaguanine synthase (Q0K7W8; physiological direction left-to-right; by sequence model)
- Cupriavidus pinatubonensis (strain JMP 134 / LMG 1197) (Cupriavidus necator (strain JMP 134)): queC, 7-cyano-7-deazaguanine synthase (Q474K5; physiological direction left-to-right; by sequence model)
- Cupriavidus taiwanensis (strain DSM 17343 / BCRC 17206 / CCUG 44338 / CIP 107171 / LMG 19424 / R1) (Ralstonia taiwanensis (strain LMG 19424)): queC, 7-cyano-7-deazaguanine synthase (B3R5T4; physiological direction left-to-right; by sequence model)
- Cyanothece sp. (strain PCC 7425 / ATCC 29141): queC, 7-cyano-7-deazaguanine synthase (B8HQ99; physiological direction left-to-right; by sequence model)
- Dechloromonas aromatica (strain RCB): queC, 7-cyano-7-deazaguanine synthase (Q478G3; physiological direction left-to-right; by sequence model)
- Desulfatibacillum aliphaticivorans: queC, 7-cyano-7-deazaguanine synthase (B8FMW6; physiological direction left-to-right; by sequence model)
- Desulfitobacterium hafniense (strain DSM 10664 / DCB-2): queC, 7-cyano-7-deazaguanine synthase (B8G1I4; physiological direction left-to-right; by sequence model)
- Desulfitobacterium hafniense (strain Y51): queC2, 7-cyano-7-deazaguanine synthase 2 (Q24VU8; physiological direction left-to-right; by sequence model); queC1, 7-cyano-7-deazaguanine synthase 1 (Q24ZT5; physiological direction left-to-right; by sequence model)
- Desulforamulus reducens (strain ATCC BAA-1160 / DSM 100696 / MI-1) (Desulfotomaculum reducens): queC, 7-cyano-7-deazaguanine synthase (A4J5C7; physiological direction left-to-right; by sequence model)
- Desulforudis audaxviator (strain MP104C): queC, 7-cyano-7-deazaguanine synthase (B1I3W2; physiological direction left-to-right; by sequence model)
- Desulfotalea psychrophila (strain LSv54 / DSM 12343): queC, 7-cyano-7-deazaguanine synthase (Q6ARX9; physiological direction left-to-right; by sequence model)
- Ectopseudomonas mendocina (strain ymp) (Pseudomonas mendocina): queC, 7-cyano-7-deazaguanine synthase (A4XRT0; physiological direction left-to-right; by sequence model)
- Edwardsiella ictaluri (strain 93-146): queC, 7-cyano-7-deazaguanine synthase (C5BCK3; physiological direction left-to-right; by sequence model)
- Enterobacter sp. (strain 638): queC, 7-cyano-7-deazaguanine synthase (A4W7B5; physiological direction left-to-right; by sequence model)
- Erwinia tasmaniensis (strain DSM 17950 / CFBP 7177 / CIP 109463 / NCPPB 4357 / Et1/99): queC, 7-cyano-7-deazaguanine synthase (B2VIU4; physiological direction left-to-right; by sequence model)
- Erythrobacter litoralis (strain HTCC2594): queC, 7-cyano-7-deazaguanine synthase (Q2N612; physiological direction left-to-right; by sequence model)
- Escherichia coli (strain 55989 / EAEC): queC, 7-cyano-7-deazaguanine synthase (B7L681; physiological direction left-to-right; by sequence model)
- Escherichia coli (strain ATCC 8739 / DSM 1576 / NBRC 3972 / NCIMB 8545 / WDCM 00012 / Crooks): queC, 7-cyano-7-deazaguanine synthase (B1J004; physiological direction left-to-right; by sequence model)
- Escherichia coli (strain K12 / DH10B): queC, 7-cyano-7-deazaguanine synthase (B1XFN2; physiological direction left-to-right; by sequence model)
- Escherichia coli (strain K12 / MC4100 / BW2952): queC, 7-cyano-7-deazaguanine synthase (C4ZTK1; physiological direction left-to-right; by sequence model)
- Escherichia coli (strain K12): queC, 7-cyano-7-deazaguanine synthase (P77756; physiological direction left-to-right; by sequence model)
- Escherichia coli (strain SE11): queC, 7-cyano-7-deazaguanine synthase (B6HZQ1; physiological direction left-to-right; by sequence model)
- Escherichia coli (strain SMS-3-5 / SECEC): queC, 7-cyano-7-deazaguanine synthase (B1LJK1; physiological direction left-to-right; by sequence model)
- Escherichia coli (strain UTI89 / UPEC): queC, 7-cyano-7-deazaguanine synthase (Q1RF91; physiological direction left-to-right; by sequence model)
- Escherichia coli O127:H6 (strain E2348/69 / EPEC): queC, 7-cyano-7-deazaguanine synthase (B7UJR7; physiological direction left-to-right; by sequence model)
- Escherichia coli O139:H28 (strain E24377A / ETEC): queC, 7-cyano-7-deazaguanine synthase (A7ZIK2; physiological direction left-to-right; by sequence model)
- Escherichia coli O157:H7: queC, 7-cyano-7-deazaguanine synthase (Q8XE52; physiological direction left-to-right; by sequence model)
- Escherichia coli O157:H7 (strain EC4115 / EHEC): queC, 7-cyano-7-deazaguanine synthase (B5Z3V1; physiological direction left-to-right; by sequence model)
- Escherichia coli O17:K52:H18 (strain UMN026 / ExPEC): queC, 7-cyano-7-deazaguanine synthase (B7N8Z8; physiological direction left-to-right; by sequence model)
